Estrogen signaling pathway
Deep Transcriptomic Analysis of Black Rockfish (Sebastes schlegelii) Provides New Insights on Responses to Acute Temperature Stress. Likang Lyu, et al. Sci Rep. 2018;8:9113. PMC6002380, F5

KEGG pathway of the significantly enriched estrogen signaling pathway. Red and green outlines represent up-regulated DEGs and down-regulated DEGs, respectively,,.
